nonylphenol
Cavia porcellus, Comparative Toxicogenomics Database, MeSH C025256

Effects on cell and tissue processes:
- 4-(6-bromo-1,3-benzodioxol-5-yl)-3a,4,5,9b-3H-cyclopenta(c)quinoline inhibits the reaction [nonylphenol results in increased calcium ion transmembrane transport via high voltage-gated calcium channel], in Heart Ventricles, Myocytes, Cardiac, Cells, Cultured (PMID 26070386)
- nonylphenol results in decreased calcium ion transmembrane transport via high voltage-gated calcium channel, in Heart Ventricles, Myocytes, Cardiac, Cells, Cultured (PMID 26070386)
- nonylphenol results in increased calcium ion transmembrane transport via high voltage-gated calcium channel, in Heart Ventricles, Myocytes, Cardiac, Cells, Cultured (PMID 26070386)
- nonylphenol promotes the reaction [GPER1 protein results in increased regulation of calcium ion transmembrane transport via high voltage-gated calcium channel], in Heart Ventricles, Myocytes, Cardiac, Cells, Cultured (PMID 26070386)
